MNXR159326: 2-lysophosphatidylcholine O-acyl transferase (16:0/18:0)

Reaction: 1-16:0-2-lysophosphatidylcholine (MNXM1091649) + octadecanoyl-CoA (MNXM1104352) = Phosphatidylcholine(16:0/18:0) (MNXM1093720) + CoA (MNXM727276)
Not balanced or not checked.

The same reaction in each source database:
- BiGG LPCAT_PALM_STC_sn2_c (2-lysophosphatidylcholine O-acyl transferase (16:0/18:0)): Coenzyme A + Phosphatidylcholine(16:0/18:0) = Octadecanoyl-coa + 1-16:0-2-lysophosphatidylcholine
